Arsenite methyltransferase (gene AS3MT, UniProt Q9HBK9, HMDBP00408, locus 10q24.32); also called Methylarsonite methyltransferase, S-adenosyl-L-methionine:arsenic(III) methyltransferase

Organism: Homo sapiens
EC: 2.1.1.137
Location: Cytoplasm
General function: Involved in methyltransferase activity
Specific function: Catalyzes the transfer of a methyl group from AdoMet to trivalent arsenicals producing methylated and dimethylated arsenicals. It methylates arsenite to form methylarsonate, Me-AsO(3)H(2), which is reduced by methylarsonate reductase to methylarsonite, Me-As(OH)2. Methylarsonite is also a substrate and it is converted into the much less toxic compound dimethylarsinate (cacodylate), Me(2)As(O)-OH (By similarity).
Domains: Methyltransf_11 (PF08241)

Associated metabolites
S-Adenosylmethionine; S-Adenosylhomocysteine; Arsenite; Arsenic; Dimethylarsinic acid; L-Methionine; Methylarsonate; Methylarsonite

Gene Ontology
Biological process: arsonoacetate metabolic process; response to arsenic-containing substance; toxin metabolic process
Cellular component: cytosol; mitochondrion
Function: catalytic activity; transferase activity; transferase activity, transferring one-carbon groups; methyltransferase activity
Molecular function: methylarsonite methyltransferase activity; arsenite methyltransferase activity
Process: metabolic process

References
PMID 15164054, PMID 16407288